superpathway of L-homoserine and L-methionine biosynthesis

Organism: Escherichia coli K-12 MG1655
Source: EcoCyc 27.1

Reactions in order:
[L-homoserine biosynthesis]
1. L-aspartate + ATP => L-aspartyl-4-phosphate + ADP (EC 2.7.2.4; ASPARTATEKIN-RXN)
   enzyme: aspartate kinase, encoded by thrA (b0002); activated by L-homoserine; inhibited by L-threonine (competitive), L-lysine; Km L-aspartyl-4-phosphate 17 µM, ADP 250 µM, ATP 980 µM, L-aspartate 970 µM; evidence: experimental, PMID 11368768
   enzyme: aspartate kinase, encoded by lysC (b4024); inhibited by L-lysine (allosteric), S-(2-aminoethyl)-L-cysteine, L-leucine; Km L-aspartate 510 µM, L-aspartate 600 µM, L-aspartyl-4-phosphate 17 µM, ADP 250 µM, ATP 220 µM, L-aspartate 320 µM; kcat L-aspartate 98 /s; evidence: experimental, PMID 11368768, 14623187, 6249791. Note: The Ki for L-lysine is 0.391 mM [PMID 11368768]. A variety of other inhibitors and alternative substrates have been reported [PMID 8914836].
   enzyme: aspartate kinase, encoded by metL (b3940); evidence: experimental, PMID 4889171
2. H+ + NADPH + L-aspartyl-4-phosphate <=> NADP+ + phosphate + L-aspartate-semialdehyde (EC 1.2.1.11; ASPARTATE-SEMIALDEHYDE-DEHYDROGENASE-RXN)
   enzyme: aspartate-semialdehyde dehydrogenase, encoded by asd (b3433); inhibited by K+, Na+, borate, L-cystine, tris, L-2-amino-4-oxo-5-chloropentanoate (competitive), N-ethylmaleimide (noncompetitive), glutathione, iodoacetate (noncompetitive), ammonium, p-hydroxymercuribenzoate (noncompetitive), 5,5'-dithio-bis-2-nitrobenzoate; Km phosphate 2900 µM, NADPH 29 µM, L-aspartyl-4-phosphate 22 µM, L-aspartate-semialdehyde 110 µM, phosphate 10000 µM, NADP+ 144 µM; evidence: experimental, PMID 14726201. Note: L-2-amino-4-oxo-5-chloropentanoic acid is an irreversible competitive inhibitor that binds the active-site cysteine [PMID 6102911]. Glutathione is an inhibitor in its oxidized state [PMID 14726201].
3. NAD(P)H + L-aspartate-semialdehyde + H+ => NAD(P)+ + L-homoserine (EC 1.1.1.3; HOMOSERDEHYDROG-RXN)
   enzyme: homoserine dehydrogenase, encoded by metL (b3940); evidence: experimental, PMID 4889171
   enzyme: homoserine dehydrogenase, encoded by thrA (b0002); activated by ATP, K+, L-threonine (allosteric); inhibited by L-2-amino-4-oxo-5-chloropentanoate, L-threonine; Km L-aspartate-semialdehyde 240 µM, NAD(P)H 37 µM, NAD(P)+ 67 µM, L-homoserine 3390 µM; evidence: experimental, PMID 11368768. Note: The Ki for threonine is 97 µM [PMID 11368768].
[L-methionine biosynthesis I]
4. L-homoserine + succinyl-CoA => O-succinyl-L-homoserine + coenzyme A (EC 2.3.1.46; HOMSUCTRAN-RXN)
   enzyme: homoserine O-succinyltransferase, encoded by metA (b4013); inhibited by iodoacetamide, S-adenosyl-L-methionine (allosteric), L-methionine (allosteric), diethylpyrocarbonate, α-methylmethionine; Km coenzyme A 640 µM, L-homoserine 720 µM, L-homoserine 1600 µM, O-succinyl-L-homoserine 3500 µM, succinyl-CoA 170 µM, succinyl-CoA 280 µM, L-homoserine 380 µM; kcat O-succinyl-L-homoserine 5.23 /s, succinyl-CoA 24 /s, succinyl-CoA 25.7 /s; evidence: experimental, PMID 10572016. Note: The enzyme employs a ping-pong mechanism in which the succinyl group of succinyl-CoA is first transferred to the enzyme, forming a succinyl-enzyme intermediate, and then transferred to homoserine to form the product O-succinylhomoserine. The equilibrium constant for the reaction strongly favored production of O-succinylhomoserine from succinyl-CoA [PMID 10572016].
5. L-cysteine + O-succinyl-L-homoserine <=> H+ + succinate + L-cystathionine (EC 2.5.1.48; O-SUCCHOMOSERLYASE-RXN)
   enzyme: O-succinylhomoserine(thiol)-lyase, encoded by metB (b3939); cofactors: pyridoxal 5'-phosphate; Km L-cysteine 50 µM, O-succinyl-L-homoserine 1000 µM; evidence: experimental, PMID 2405903, 14503880. Note: In this γ-replacement reaction the succinyl group of O-succinyl-L-homoserine is displaced by the thiol of L-cysteine to produce L-cystathionine [PMID 14503880]. There was no product inhibition with either L-cystathionine or succinate [PMID 2405903].
6. L-cystathionine + H2O => ammonium + pyruvate + L-homocysteine (EC 4.4.1.13; CYSTATHIONINE-BETA-LYASE-RXN)
   enzyme: cystathionine β-lyase, encoded by malY (b1622); cofactors: pyridoxal 5'-phosphate; Km L-cystine 1700 µM; evidence: experimental, PMID 7665481
   enzyme: cystathionine β-lyase, encoded by metC (b3008); cofactors: pyridoxal 5'-phosphate; inhibited by aminoethoxyvinylglycine (competitive), L-cysteine (competitive), trifluoroalanine (irreversible), trifluoroalanine; Km L-cystathionine 390 µM, O-acetyl-L-serine 2180 µM, L-cystathionine 230 µM, L-cystathionine 116 µM, L-cystathionine 40 µM, L-cystathionine 180 µM; kcat L-cystathionine 90 /s, O-acetyl-L-serine 0.28 /s, L-cystathionine 35 /s, L-cystathionine 54.5 /s, L-cystathionine 34.1 /s; evidence: experimental, PMID 3513164, 14171258, 5332398, 7049234, 3307782, 9376370, 19370061, 20014435, 21958132, 23969077, 27474741
7. L-homocysteine + an N5-methyl-tetrahydrofolate => L-methionine + a tetrahydrofolate-glutamate (EC 2.1.1.13; HOMOCYSMETB12-RXN)
   enzyme: cobalamin-dependent methionine synthase, encoded by metH (b4019); cofactors: cob(I)alamin, Zn2+; inhibited by nitrous oxide (irreversible), tetrahydropteroyl mono-L-glutamate, L-methionine; Km L-homocysteine 15 µM, an N5-methyl-tetrahydrofolate 35 µM, L-homocysteine 0.8 µM, an N5-methyl-tetrahydrofolate 27.8 µM; kcat an N5-methyl-tetrahydrofolate 18.8 /s; evidence: experimental, PMID 17567043, 9201956, 17924667, 9250984, 8572314, 2668277, 4154078, 2271698, 8142373, 8142374, 8652589, 8652590, 9398304. Note: The enzyme from E. coli B, which is nearly identical to that from E. coli K-12, has been purified and analyzed in [PMID 5337044, 4886251, 4886252, 3536916, 2853966].  In the course of catalysis, the methyl group is first transferred to the cobalamin cofactor, forming methylcob(III)alamin. From there, the methyl group is transferred to L-homocysteine, forming L-methionine.   Nitrous oxide is degraded by a one-electron reduction via oxidation of cob(I)alamin to cob(II)alamin [PMID 8142373], which appears to release a potent oxidant that irreversibly damages the C-terminal AdoMet-binding domain [PMID 8142374].
8. N5-methyl--tetrahydropteroyl tri-L-glutamate + L-homocysteine => L-methionine + tetrahydropteroyl tri-L-glutamate (EC 2.1.1.14; HOMOCYSMET-RXN)
   enzyme: cobalamin-independent homocysteine transmethylase, encoded by metE (b3829); cofactors: Zn2+; inhibited by 5-methyl-tetrahydropteroyl-α-glutamylglutamate, pteroyl-γ-glutamyl-γ-glutamylglutamate (competitive), tetrahydropteroyl-α-glutamylglutamate (competitive), EDTA; evidence: experimental, PMID 4904482. Note: Enzyme activity required the presence of inorganic phosphate in the reaction mixture and was stimulated by the divalent cations Mg2+ or Mn2+. Ca2+ was less effective and Ba2+ Co2+ Fe2+ and Zn2+ were not effective. Enzyme activity was nonspecifically inhibited by high ionic strength. Monoglutamate and diglutamate folate derivatives could not replace the triglutamate folate derivative as a methyl donor. Cysteine, β-mercaptoethanol, or dithiothreitol could not replace homocysteine as a methyl acceptor [PMID 4904482, 5319972].
   follows step 6

Genes (10): thrA, lysC, metL, asd, metA, metB, malY, metC, metH, metE

Identifier: METSYN-PWY
Pathway class: L-methionine De Novo Biosynthesis
Part of: superpathway of S-adenosyl-L-methionine biosynthesis
Sub-pathways: L-homoserine biosynthesis; L-methionine biosynthesis I
Linked pathways: L-cysteine -> L-cysteine biosynthesis I; L-aspartate -> L-aspartate biosynthesis

Summary:
The synthesis of lysine, methionine and threonine share the first two reactions of the three pathways, the reactions converting L-aspartate to L-aspartate semialdehyde. There are three aspartate kinases, three isozymes coded for by the lysC, metL and thrA genes, one specific for synthesis of each end product amino acid. Each of the three aspartate kinase isozymes is regulated by its corresponding end product amino acid. The second reaction is also shared, catalyzed by aspartate semialdehyde dehydrogenase. In this case a single enzyme coded by the asd gene serves all three pathways. The third reaction is shared by the methionine and threonine pathways. Homoserine dehydrogenase, part of multifunctional enzymes, is coded by the metL and thrA genes. Therefore, independent regulation of the three pathways is possible. The synthesis of methionine is linked to intermediary metabolism through pyruvate and succinyl CoA. Also the amino acid cysteine is linked with methionine through O-succinyl homserine. Also, the last reaction of the methionine pathway lies at the point of convergence of two major biosynthetic pathways, that for homocysteine and for methyl group transfer via tetrahydrofolate derivatives. [PMID 2407589, 4947102]
